CDP-diacylglycerol biosynthesis in Helicobacter pylori (strain J99 / ATCC 700824) (Campylobacter pylori J99)

Class: Phospholipid metabolism

Sub-pathway: CDP-diacylglycerol from sn-glycerol 3-phosphate
Step 2 of 3: 1-acyl-sn-glycerol-3-phosphate acyltransferase, gene plsC (jhp_1267), UniProt Q9ZJN8, EC 2.3.1.51
  a 1-acyl-sn-glycero-3-phosphate + an acyl-CoA = a 1,2-diacyl-sn-glycero-3-phosphate + CoA [RHEA:19709]
  Location: Cell inner membrane; Peripheral membrane protein
  Function: Converts lysophosphatidic acid (LPA) into phosphatidic acid by incorporating acyl moiety at the 2 position.
Step 3 of 3: Phosphatidate cytidylyltransferase, gene cdsA (jhp_0201), UniProt Q9ZML7, EC 2.7.7.41
  a 1,2-diacyl-sn-glycero-3-phosphate + CTP + H(+) => a CDP-1,2-diacyl-sn-glycerol + diphosphate [RHEA:16229]
  Location: Cell inner membrane; Multi-pass membrane protein
  Evidence for the pathway: by similarity
